1-acyl-sn-glycero-3-phospho-(1'-sn-glycerol) (cpd40190) in ModelSEED biochemistry

formula C7H13O9PR, charge -1; SMILES *C(=O)OC[C@@H](O)COP(=O)([O-])OC[C@@H](O)CO

Synonyms: (2S)-3-alkanoyloxy-2-hydroxypropyl (2R)-2,3-dihydroxypropyl phosphate; 1-acyl-sn-glycero-3-phosphonato-(1'-sn-glycerol); a 1-acyl-2-lyso-phosphatidylglycerol; a 2-lysophosphatidylglycerol

MetaCyc 2-Lysophosphatidylglycerols; ChEBI 64840

Formed in:
- H2O + Phosphatidylglycerol <=> Carboxylic acid + 1-acyl-sn-glycero-3-phospho-(1'-sn-glycerol) (rxn51911)
- Phosphatidylglycerol + a 1-acyl-sn-glycero-3-phosphocholine <=> a 1,2-diacyl-sn-glycero-3-phosphocholine + 1-acyl-sn-glycero-3-phospho-(1'-sn-glycerol) (rxn56373)
- 1-Acyl-sn-glycerol 3-phosphate + Phosphatidylglycerol <=> a 1,2-diacyl-sn-glycero-3-phosphate + 1-acyl-sn-glycero-3-phospho-(1'-sn-glycerol) (rxn56386)
Consumed in:
- an acyl-CoA + 1-acyl-sn-glycero-3-phospho-(1'-sn-glycerol) <=> CoA + Phosphatidylglycerol (rxn50153)
- Oleoyl-CoA + 1-acyl-sn-glycero-3-phospho-(1'-sn-glycerol) <=> CoA + 1-acyl-2-(9Z-octadecenoyl)-sn-glycero-3-phospho-(1'-sn-glycerol) (rxn50688)
- Palmitoyl-CoA + 1-acyl-sn-glycero-3-phospho-(1'-sn-glycerol) <=> CoA + 1-acyl-2-hexadecanoyl-sn-glycero-3-phospho-(1'-sn-glycerol) (rxn50728)